Provisional schematic representation of pathways controlling cell death in Dictyostelium
Autophagic Cell Death in Dictyostelium Requires the Receptor Histidine Kinase DhkM. Corinne Giusti, et al. Mol Biol Cell. 2010 Jun 1;21(11):1825-1835. PMC2877641, Figure 6

Provisional schematic representation of pathways controlling cell death in Dictyostelium. The ACD phenotype is light blue boxed, pathways controlling this phenotype and the NCD phenotype are shown as black arrows, and inducers are in blue. In red, mutations and pathways whose positions have been clarified in this report. Both ACD and NCD required a first signal provided by starvation and cAMP (bottom), which was impaired by GbfA () or ugpB/glcS () mutations. Mutations of atg1 suppressed ACD (unpublished data) and led to the induction of NCD (; ; ). A second signal provided by exogenous DIF-1 led to either ACD or to NCD when atg1 was mutated. DIF-1 was recognized by distinct structures, designated here as S1 and S2, at the onset of either ACD or NCD (). More specifically, the control of ACD is detailed in the top of the figure. It included induction of paddle cells, spared by the iplA (), talB (), and DhlMins mutations, which impaired the rest of ACD. DhkM mutations affected the ACD control pathway at two distinct steps. At a location in the ACD pathway not easily separable so far from those of iplA and talinB, the DhkMins mutation inhibited the paddle-to-round transition normally leading to rounding and cellulose synthesis (itself under the control of the DcsA cellulose synthase; ; ). More downstream, the round-to-vacuolar transition normally led to vacuolization and cell death. The DhkMdel mutation inhibited vacuolization and morphological (defined by cell membrane rupture) but not clonogenic (defined by inability to regrow) cell death. Dotted red lines show primary or secondary pathways to clonogenic cell death. To facilitate graphic representation, the temporal sequence of ACD subcellular events and its control molecular sequence are shown here as colinear, but they need not be so. More specifically, the molecules involved in the ins and del mutations may be in spatial proximity.

Automatic matches of the figure's words to Homo sapiens gene names (unchecked): ACTA1, ACTG2, ACTA2, ACTG1, INS, ACTB, ULK1, ACTC1
